Curated chemical-gene interactions, Comparative Toxicogenomics Database
Organism: Equus caballus

The compound analog results in decreased activity of protein:
- BCHE (PMID 29457667)

Compound: Piperazines (MeSH D010879)
